Reaction class: C1z-C8y:O2x-*:C2x+C6a+O1a-C8x+C8y+O1a; C6a-C8y:O6a+*-*+C8y:C1z+O6a-C8y+O1a; C8y-C8y:O2x+*-*+C8y:C8x+C8y-C8x+C8y
KEGG reaction class RC01081 (atom-type changes at the reaction centre, the different atoms and the matched atoms)

## Substrate-product pairs
Naphthalene-1,2-diol / 2-Hydroxychromene-2-carboxylate
1,2-Dihydroxy-7-hydroxymethylnaphthalene / 2-Hydroxy-7-hydroxymethylchromene-2-carboxylate

## Reactions
Naphthalene-1,2-diol + Oxygen <=> 2-Hydroxychromene-2-carboxylate (R04117)
1,2-Dihydroxy-7-hydroxymethylnaphthalene + Oxygen <=> 2-Hydroxy-7-hydroxymethylchromene-2-carboxylate (R06932)

## Pathways
Naphthalene degradation (rn00626)
Metabolic pathways (rn01100)
Microbial metabolism in diverse environments (rn01120)
Degradation of aromatic compounds (rn01220)

## Orthologs
1,2-dihydroxynaphthalene dioxygenase [EC:1.13.11.56] (K14583)
